P2RX4: pathway-derived functional interactions
Reactome functional interaction network. Organism: Homo sapiens.

- P2RX4 is acted on by [expression control] TP53.